MNXR112960: Fe(II):NADP+ oxidoreductase

Reaction: 2 Fe(2+) (MNXM1370983) + H(+) (MNXM1) + NADP(+) (MNXM5) = 2 Fe(3+) (MNXM1370984) + NADPH (MNXM738702)
Mass and charge balanced.
Compounds:
- Fe(2+) (MNXM1370983; chebi:29033), Fe, charge 2, SMILES [Fe+2]
- H(+) (MNXM1; mnx:PROTON), H, charge 1, SMILES [H+]
- NADP(+) (MNXM5; chebi:58349), C21H25N7O17P3, charge -3, SMILES NC(=O)C1=CC=C[N+]([C@@H]2O[C@H](COP(=O)([O-])OP(=O)([O-])OC[C@H]3O[C@@H](N4C=NC5=C4N=CN=C5N)[C@H](OP(=O)([O-])[O-])[C@@H]3O)[C@@H](O)[C@H]2O)=C1
- Fe(3+) (MNXM1370984; chebi:29034), Fe, charge 3, SMILES [Fe+3]
- NADPH (MNXM738702; chebi:57783), C21H26N7O17P3, charge -4, SMILES NC(=O)C1=CN([C@@H]2O[C@H](COP(=O)([O-])OP(=O)([O-])OC[C@H]3O[C@@H](N4C=NC5=C4N=CN=C5N)[C@H](OP(=O)([O-])[O-])[C@@H]3O)[C@@H](O)[C@H]2O)C=CC1
EC numbers: 1.16.1.9 (ferric-chelate reductase (NADPH))

The same reaction in each source database:
- KEGG R09541 (Fe(II):NADP+ oxidoreductase): 2 Fe2+ + NADP+ + H+ <=> 2 Fe3+ + NADPH
- Rhea 71767: 2 Fe(2+) + NADP(+) + H(+) = 2 Fe(3+) + NADPH
- SABIO-RK 14592: NADPH + 2 Fe3+ = H+ + NADP+ + 2 Fe2+
- ModelSEED rxn16383 (Fe(II):NADP+ oxidoreductase; R09541): NADP + H+ + 2 Fe+2 = NADPH + 2 Fe+3
